Pathway figure: How SARS-CoV-2 and Other Viruses Build an Invasion Route to Hijack the Host Nucleocytoplasmic Trafficking System
Paper: How SARS-CoV-2 and Other Viruses Build an Invasion Route to Hijack the Host Nucleocytoplasmic Trafficking System. Elma Sakinatus Sajidah, et al. Cells. 2021 Jun;10(6):1424. PMC8230057, F1
Automatic matches of the figure's words to Homo sapiens gene names (unchecked): NUP98, RAE1, NXT1, NXF1, NUP62, IRF3, NUP214, IPO5, C2, NUP153, CP, CPSF6, RAN, EGR1, IPO7

Caption: Interaction between viral factors and host factors to hijack host nuclear transport machinery. (A) SARS-CoV-2 expresses Orf6 to suppress host antiviral response and Nsp1 to halt host protein biogenesis. (B) Ebola virus expresses VP24 to suppress host antiviral response. Ebola virus does not require nuclear export, but it needs the mRNA export factor, Nxf1, to mediate viral mRNA export from the inclusion body. (C) Dengue virus NS3 and NS2B3 degrade host Nups. The effect of the nucleocytoplasmic trafficking of both NS5 and NS3 in the host have yet to be elucidated. Nuclear export of Dengue NS5 is associated with elevated IL-8 production and reduced viral replication without a defined mechanism. (D) HIV capsids (yellowish balls) interact with host Nups (Nup358, Nup62, and Nup153) and CPSF6, then disassemble at an NPC basket to release PIC. HIV expresses Vpr to suppress host antiviral IFN production by blocking the nuclear translocation of activated IRF3. Nuclear import of HIV Rev is directly mediated by importin-β1. Nuclear Rev protein is needed to form a viral ribonucleoprotein (vRNP) transport complex to export vRNP to the cytoplasm via a Crm1-mediated pathway. (E) The Influenza-A virus nucleoprotein (NP, yellowish balls) interacts with importin-α/β1 to enter the nucleus for viral replication. Newly synthesized NPs and RdRp components (PA-PB1 and PB2) hijack host importins to enter the nucleus for new vRNP formation. IAV NS2 facilitates the nuclear export of new vRNP, whereas IAV NS1 blocks host mRNA export by forming an inhibitory complex with Nxf1. (F) HPV high-risk E6 and E7 nuclear imports induce carcinogenesis by reprogramming the cell cycle to an S-phase and promote degradation of p53. In addition, HPV viral capsid proteins (L1 and L2) exploit host importins to translocate to the nucleus for capsid assembly. Nuclear export of E2 of high-risk HPV triggers cellular apoptosis. (G) Mature HBV capsid interacts with importin-α/β1 and Nup153 to uncoat the capsid in the nuclear basket. Immature HBV capsid remains in the NPC channel after it interacts with Nup153. HBV p22 blocks the nuclear translocation of p-STAT1 to suppress host antiviral response. HBV pgRNA export is mediated either by an Nxf1-Nxt1-dependent or a Crm1-dependent pathway, depending on the nuclear Cp concentration. (H) EBV EBNA1 translocates to the nucleus to tether EBV episomal DNA on host chromosome (yellow region). EBV BGLF4 disrupts the NPC structure and promotes nuclear accumulation of RanGAP1 to promote nuclear ingress of viral proteins (VCA, BFRF3, BDLF1, and BORF1) and inhibits host classical importin-α/β1 nuclear import. EBV tegument proteins (pBTRF1 and pBGLF3) bind with Crm1 to translocate to the cytoplasm for viral tegumentation. On the other hand, EBV miRNA is carried to the cytoplasm by host Exportin-5 (XPO5) to suppress importin-7 (IPO7) translation.
